# KIF22
Type: protein
Organism: Homo sapiens
Identifier: Q14807
Protein name: Kinesin-like protein KIF22

Curated causal relations that act on it:
1. CDK1 (Cyclin-dependent kinase 1) up-regulates the activity of KIF22 by phosphorylation at Thr463 (QGAPLLStPKRERMV); acting in CyclinB/CDK1.
  Evidence (PMID 12727876; Homo sapiens): Cdc2-mediated phosphorylation of kid controls its distribution to spindle and chromosomes. We identify ser427 and thr463 as m phase-specific phosphorylation sites and cdc2-cyclin b as a thr463 kinase. Kid with a thr463 to alanine mutation fails to be localized on chromosomes and is only detected along spindles, although it retains the ability to bind dna or chromosomes
2. CyclinB/CDK1 (complex: CDK1, CCNB1) up-regulates KIF22 by phosphorylation at Thr463 (QGAPLLStPKRERMV).
  Evidence (PMID 12727876; Homo sapiens): Cdc2-mediated phosphorylation of kid controls its distribution to spindle and chromosomes. We identify ser427 and thr463 as m phase-specific phosphorylation sites and cdc2-cyclin b as a thr463 kinase. Kid with a thr463 to alanine mutation fails to be localized on chromosomes and is only detected along spindles, although it retains the ability to bind dna or chromosomes
3. CHFR (E3 ubiquitin-protein ligase CHFR) destabilizes KIF22 by ubiquitination.
  Evidence (PMID 19321445; Homo sapiens, HeLa cell): Chfr ubiquitinates Kif22 and promotes its degradation.